ATP1A1 (Homo sapiens): relations recorded in HumanCyc
Pathway Commons derived these pairs by rule from the database's reactions. Any PMIDs belong to those reactions, and may not test the pair.

ATP1A1 catalyses a step that follows the step catalysed by HCN1 [PMID 2430951, 2477373, 2559024, 2838329, 8798450, 8918259 and 64 more]; HCN2 [PMID 2430951, 2477373, 2559024, 2838329, 8798450, 8918259 and 64 more]; HCN3 [PMID 2430951, 2477373, 2559024, 2838329, 8798450, 8918259 and 64 more]; HCN4 [PMID 2430951, 2477373, 2559024, 2838329, 8798450, 8918259 and 64 more]; KCNA7 [PMID 2430951, 2477373, 2559024, 2838329, 8798450, 8918259 and 64 more]; KCNAB2 [PMID 2430951, 2477373, 2559024, 2838329, 8798450, 8918259 and 64 more]; KCND1 [PMID 2430951, 2477373, 2559024, 2838329, 8798450, 8918259 and 64 more]; KCNH2 [PMID 2430951, 2477373, 2559024, 2838329, 8798450, 8918259 and 64 more]; KCNH4 [PMID 2430951, 2477373, 2559024, 2838329, 8798450, 8918259 and 64 more]; KCNK10 [PMID 2430951, 2477373, 2559024, 2838329, 8798450, 8918259 and 64 more]; KCNK16 [PMID 2430951, 2477373, 2559024, 2838329, 8798450, 8918259 and 64 more]; KCNK2 [PMID 2430951, 2477373, 2559024, 2838329, 8798450, 8918259 and 64 more]; KCNK6 [PMID 2430951, 2477373, 2559024, 2838329, 8798450, 8918259 and 64 more]; KCNN2 [PMID 2430951, 2477373, 2559024, 2838329, 8798450, 8918259 and 64 more]; KCNN4 [PMID 2430951, 2477373, 2559024, 2838329, 8798450, 8918259 and 64 more]; KCNQ1 [PMID 2430951, 2477373, 2559024, 2838329, 8798450, 8918259 and 64 more]; KCNQ2 [PMID 2430951, 2477373, 2559024, 2838329, 8798450, 8918259 and 64 more]; MFSD4B [PMID 1415574, 2430951, 2477373, 2559024, 2838329, 8798450 and 14 more]; NALCN [PMID 1309946, 1325650, 2430951, 2477373, 2559024, 2838329 and 51 more]; SCLT1; SCN10A [PMID 1309946, 1325650, 2430951, 2477373, 2559024, 2838329 and 51 more]; SCN11A [PMID 1309946, 1325650, 2430951, 2477373, 2559024, 2838329 and 51 more]; SCN1A [PMID 1309946, 1325650, 2430951, 2477373, 2559024, 2838329 and 51 more]; SCN1B [PMID 1309946, 1325650, 2430951, 2477373, 2559024, 2838329 and 51 more]; SCN2A [PMID 1309946, 1325650, 2430951, 2477373, 2559024, 2838329 and 51 more].
ATP1A1 catalyses a step that follows the step catalysed by SCN2B [PMID 1309946, 1325650, 2430951, 2477373, 2559024, 2838329 and 51 more]; SCN3A [PMID 1309946, 1325650, 2430951, 2477373, 2559024, 2838329 and 51 more]; SCN3B [PMID 1309946, 1325650, 2430951, 2477373, 2559024, 2838329 and 51 more]; SCN4A [PMID 1309946, 1325650, 2430951, 2477373, 2559024, 2838329 and 51 more]; SCN4B [PMID 1309946, 1325650, 2430951, 2477373, 2559024, 2838329 and 51 more]; SCN5A [PMID 1309946, 1325650, 2430951, 2477373, 2559024, 2838329 and 51 more]; SCN7A [PMID 1309946, 1325650, 2430951, 2477373, 2559024, 2838329 and 51 more]; SCN9A [PMID 1309946, 1325650, 2430951, 2477373, 2559024, 2838329 and 51 more]; SCNN1A [PMID 1309946, 1325650, 2430951, 2477373, 2559024, 2838329 and 51 more]; SCNN1B [PMID 1309946, 1325650, 2430951, 2477373, 2559024, 2838329 and 51 more]; SCNN1D [PMID 1309946, 1325650, 2430951, 2477373, 2559024, 2838329 and 51 more]; SCNN1G [PMID 1309946, 1325650, 2430951, 2477373, 2559024, 2838329 and 51 more]; SLC10A1 [PMID 2430951, 2477373, 2559024, 2838329, 8132774, 8798450 and 11 more]; SLC17A1 [PMID 2078500, 2430951, 2477373, 2559024, 2838329, 8288239 and 26 more]; SLC17A2 [PMID 8815811, 8833915, 9159180, 10456317, 12750889, 12759754 and 1 more]; SLC17A3 [PMID 8815811, 8833915, 9159180, 10456317, 12750889, 12759754 and 1 more]; SLC1A1 [PMID 2430951, 2477373, 2559024, 2838329, 7521911, 7791878 and 19 more]; SLC1A2 [PMID 2430951, 2477373, 2559024, 2838329, 7521911, 7791878 and 18 more]; SLC1A3 [PMID 2430951, 2477373, 2559024, 2838329, 7521911, 7791878 and 14 more]; SLC1A4 [PMID 8833915, 9159180, 10456317, 11824937, 14502423, 14530974]; SLC1A5 [PMID 8702519, 8833915, 9159180, 10456317, 14530974]; SLC1A6 [PMID 2430951, 2477373, 2559024, 2838329, 7521911, 7791878 and 18 more]; SLC20A1 [PMID 2078500, 2430951, 2477373, 2559024, 2838329, 8041748 and 28 more]; SLC20A2 [PMID 2078500, 2430951, 2477373, 2559024, 2838329, 8288239 and 21 more]; SLC23A1 [PMID 2430951, 2477373, 2559024, 2838329, 8798450, 8833915 and 18 more].
ATP1A1 catalyses a step that follows the step catalysed by SLC23A2 [PMID 2430951, 2477373, 2559024, 2838329, 8798450, 8918259 and 11 more]; SLC24A1 [PMID 2430951, 2477373, 2559024, 2838329, 8798450, 8918259 and 14 more]; SLC28A2 [PMID 2430951, 2477373, 2559024, 2838329, 8798450, 8833915 and 21 more]; SLC34A1 [PMID 2078500, 2430951, 2477373, 2559024, 2838329, 8288239 and 19 more]; SLC34A2 [PMID 2078500, 2430951, 2477373, 2559024, 2838329, 8288239 and 29 more]; SLC34A3 [PMID 2078500, 2430951, 2477373, 2559024, 2838329, 8288239 and 26 more]; SLC38A1 [PMID 1348489, 1376926, 2430951, 2477373, 2559024, 2838329 and 25 more]; SLC38A2 [PMID 1348489, 2430951, 2477373, 2559024, 2838329, 7534987 and 25 more]; SLC38A5 [PMID 2430951, 2477373, 2559024, 2838329, 8798450, 8833915 and 14 more]; SLC44A1; SLC4A10 [PMID 2430951, 2477373, 2559024, 2838329, 8798450, 8833915 and 13 more]; SLC4A11; SLC4A5 [PMID 11788353]; SLC4A8 [PMID 2430951, 2477373, 2559024, 2838329, 8798450, 8833915 and 14 more]; SLC5A1 [PMID 1372904, 1415574, 2430951, 2477373, 2490366, 2559024 and 35 more]; SLC5A10 [PMID 1372904, 1415574, 2430951, 2477373, 2559024, 2838329 and 20 more]; SLC5A11 [PMID 1372904, 2430951, 2477373, 2559024, 2838329, 7537337 and 19 more]; SLC5A2 [PMID 1372904, 1415574, 2430951, 2477373, 2559024, 2838329 and 24 more]; SLC5A3 [PMID 1372904, 1415574, 2430951, 2477373, 2490366, 2559024 and 30 more]; SLC5A4 [PMID 1415574, 2430951, 2477373, 2559024, 2838329, 8798450 and 14 more]; SLC5A5 [PMID 1372904, 2430951, 2477373, 2490366, 2559024, 2838329 and 25 more]; SLC5A7 [PMID 2430951, 2477373, 2559024, 2838329, 8798450, 8833915 and 13 more]; SLC5A9 [PMID 1372904, 1415574, 2430951, 2477373, 2559024, 2838329 and 24 more]; SLC6A1 [PMID 2387399, 2430951, 2477373, 2559024, 2838329, 7874447 and 15 more]; SLC6A11 [PMID 2387399, 2430951, 2477373, 2559024, 2838329, 7874447 and 17 more].
ATP1A1 catalyses a step that follows the step catalysed by SLC6A12 [PMID 2430951, 2477373, 2559024, 2838329, 7589472, 7945388 and 15 more]; SLC6A13 [PMID 2387399, 2430951, 2477373, 2559024, 2838329, 7874447 and 15 more]; SLC6A18 [PMID 19478081]; SLC6A2 [PMID 2008212, 2430951, 2477373, 2559024, 2838329, 8798450 and 13 more]; SLC6A3 [PMID 2430951, 2477373, 2559024, 2838329, 8798450, 8833915 and 12 more]; SLC6A4 [PMID 2430951, 2477373, 2559024, 2838329, 7681602, 8798450 and 14 more]; SLC6A5 [PMID 2430951, 2477373, 2559024, 2838329, 8183239, 8798450 and 14 more]; SLC6A6 [PMID 1324004, 2206910, 2430951, 2477373, 2559024, 2838329 and 18 more]; SLC6A7 [PMID 2430951, 2477373, 2559024, 2838329, 7651355, 7945388 and 14 more]; SLC6A8 [PMID 2430951, 2477373, 2559024, 2838329, 7945388, 7953292 and 14 more]; SLC6A9 [PMID 2430951, 2477373, 2559024, 2838329, 8183239, 8798450 and 10 more]; SLC8A3 [PMID 1374913, 2430951, 2477373, 2559024, 2838329, 8021246 and 12 more]; SLC9A1 [PMID 2430951, 2477373, 2536298, 2559024, 2581505, 2838329 and 20 more]; SLC9A2 [PMID 2430951, 2477373, 2536298, 2559024, 2581505, 2838329 and 20 more]; SLC9A3 [PMID 2430951, 2477373, 2536298, 2559024, 2581505, 2838329 and 20 more]; SLC9A4 [PMID 2430951, 2477373, 2536298, 2559024, 2581505, 2838329 and 20 more]; SLC9A5 [PMID 2430951, 2477373, 2536298, 2559024, 2838329, 7631746 and 12 more]; SLC9A6; SLC9A7 [PMID 8833915, 9159180, 10456317, 11279194, 15522866]; SLC9A8 [PMID 8833915, 9159180, 10456317, 11279194, 15522866]; SLC9A9; SLC9C1; SLC9C2 [PMID 2430951, 2477373, 2536298, 2559024, 2838329, 7631746 and 12 more].
ATP1A1 catalyses a step that precedes the step catalysed by HCN1 [PMID 2430951, 2477373, 2559024, 2838329, 8798450, 8918259 and 64 more]; HCN2 [PMID 2430951, 2477373, 2559024, 2838329, 8798450, 8918259 and 64 more]; HCN3 [PMID 2430951, 2477373, 2559024, 2838329, 8798450, 8918259 and 64 more]; HCN4 [PMID 2430951, 2477373, 2559024, 2838329, 8798450, 8918259 and 64 more]; KCNA7 [PMID 2430951, 2477373, 2559024, 2838329, 8798450, 8918259 and 64 more]; KCNAB2 [PMID 2430951, 2477373, 2559024, 2838329, 8798450, 8918259 and 64 more]; KCND1 [PMID 2430951, 2477373, 2559024, 2838329, 8798450, 8918259 and 64 more]; KCNH2 [PMID 2430951, 2477373, 2559024, 2838329, 8798450, 8918259 and 64 more]; KCNH4 [PMID 2430951, 2477373, 2559024, 2838329, 8798450, 8918259 and 64 more]; KCNK10 [PMID 2430951, 2477373, 2559024, 2838329, 8798450, 8918259 and 64 more]; KCNK16 [PMID 2430951, 2477373, 2559024, 2838329, 8798450, 8918259 and 64 more]; KCNK2 [PMID 2430951, 2477373, 2559024, 2838329, 8798450, 8918259 and 64 more]; KCNK6 [PMID 2430951, 2477373, 2559024, 2838329, 8798450, 8918259 and 64 more]; KCNN2 [PMID 2430951, 2477373, 2559024, 2838329, 8798450, 8918259 and 64 more]; KCNN4 [PMID 2430951, 2477373, 2559024, 2838329, 8798450, 8918259 and 64 more]; KCNQ1 [PMID 2430951, 2477373, 2559024, 2838329, 8798450, 8918259 and 64 more]; KCNQ2 [PMID 2430951, 2477373, 2559024, 2838329, 8798450, 8918259 and 64 more]; MFSD4B [PMID 1415574, 2430951, 2477373, 2559024, 2838329, 8798450 and 14 more]; NALCN [PMID 1309946, 1325650, 2430951, 2477373, 2559024, 2838329 and 51 more]; SCLT1; SCN10A [PMID 1309946, 1325650, 2430951, 2477373, 2559024, 2838329 and 51 more]; SCN11A [PMID 1309946, 1325650, 2430951, 2477373, 2559024, 2838329 and 51 more]; SCN1A [PMID 1309946, 1325650, 2430951, 2477373, 2559024, 2838329 and 51 more]; SCN1B [PMID 1309946, 1325650, 2430951, 2477373, 2559024, 2838329 and 51 more]; SCN2A [PMID 1309946, 1325650, 2430951, 2477373, 2559024, 2838329 and 51 more].
ATP1A1 catalyses a step that precedes the step catalysed by SCN2B [PMID 1309946, 1325650, 2430951, 2477373, 2559024, 2838329 and 51 more]; SCN3A [PMID 1309946, 1325650, 2430951, 2477373, 2559024, 2838329 and 51 more]; SCN3B [PMID 1309946, 1325650, 2430951, 2477373, 2559024, 2838329 and 51 more]; SCN4A [PMID 1309946, 1325650, 2430951, 2477373, 2559024, 2838329 and 51 more]; SCN4B [PMID 1309946, 1325650, 2430951, 2477373, 2559024, 2838329 and 51 more]; SCN5A [PMID 1309946, 1325650, 2430951, 2477373, 2559024, 2838329 and 51 more]; SCN7A [PMID 1309946, 1325650, 2430951, 2477373, 2559024, 2838329 and 51 more]; SCN9A [PMID 1309946, 1325650, 2430951, 2477373, 2559024, 2838329 and 51 more]; SCNN1A [PMID 1309946, 1325650, 2430951, 2477373, 2559024, 2838329 and 51 more]; SCNN1B [PMID 1309946, 1325650, 2430951, 2477373, 2559024, 2838329 and 51 more]; SCNN1D [PMID 1309946, 1325650, 2430951, 2477373, 2559024, 2838329 and 51 more]; SCNN1G [PMID 1309946, 1325650, 2430951, 2477373, 2559024, 2838329 and 51 more]; SLC10A1 [PMID 2430951, 2477373, 2559024, 2838329, 8132774, 8798450 and 11 more]; SLC17A1 [PMID 2078500, 2430951, 2477373, 2559024, 2838329, 8288239 and 26 more]; SLC17A2 [PMID 8815811, 8833915, 9159180, 10456317, 12750889, 12759754 and 1 more]; SLC17A3 [PMID 8815811, 8833915, 9159180, 10456317, 12750889, 12759754 and 1 more]; SLC1A1 [PMID 2430951, 2477373, 2559024, 2838329, 7521911, 7791878 and 22 more]; SLC1A2 [PMID 2430951, 2477373, 2559024, 2838329, 7521911, 7791878 and 18 more]; SLC1A3 [PMID 2430951, 2477373, 2559024, 2838329, 7521911, 7791878 and 15 more]; SLC1A4 [PMID 8833915, 9159180, 10456317, 11824937, 14502423, 14530974]; SLC1A5 [PMID 8702519, 8833915, 9159180, 10456317, 14530974]; SLC1A6 [PMID 2430951, 2477373, 2559024, 2838329, 7521911, 7791878 and 18 more]; SLC20A1 [PMID 2078500, 2430951, 2477373, 2559024, 2838329, 8041748 and 28 more]; SLC20A2 [PMID 2078500, 2430951, 2477373, 2559024, 2838329, 8288239 and 23 more]; SLC23A1 [PMID 2430951, 2477373, 2559024, 2838329, 8798450, 8833915 and 18 more].
ATP1A1 catalyses a step that precedes the step catalysed by SLC23A2 [PMID 2430951, 2477373, 2559024, 2838329, 8798450, 8918259 and 11 more]; SLC24A1 [PMID 2430951, 2477373, 2559024, 2838329, 8798450, 8918259 and 14 more]; SLC28A2 [PMID 2430951, 2477373, 2559024, 2838329, 8798450, 8833915 and 21 more]; SLC34A1 [PMID 2078500, 2430951, 2477373, 2559024, 2838329, 8288239 and 19 more]; SLC34A2 [PMID 2078500, 2430951, 2477373, 2559024, 2838329, 8288239 and 32 more]; SLC34A3 [PMID 2078500, 2430951, 2477373, 2559024, 2838329, 8288239 and 28 more]; SLC38A1 [PMID 1348489, 1376926, 2430951, 2477373, 2559024, 2838329 and 25 more]; SLC38A2 [PMID 1348489, 2430951, 2477373, 2559024, 2838329, 7534987 and 25 more]; SLC38A5 [PMID 2430951, 2477373, 2559024, 2838329, 8798450, 8833915 and 14 more]; SLC44A1; SLC4A10 [PMID 2430951, 2477373, 2559024, 2838329, 8798450, 8833915 and 13 more]; SLC4A11; SLC4A5 [PMID 11788353]; SLC4A8 [PMID 2430951, 2477373, 2559024, 2838329, 8798450, 8833915 and 14 more]; SLC5A1 [PMID 1372904, 1415574, 2430951, 2477373, 2490366, 2559024 and 37 more]; SLC5A10 [PMID 1372904, 1415574, 2430951, 2477373, 2559024, 2838329 and 20 more]; SLC5A11 [PMID 1372904, 2430951, 2477373, 2559024, 2838329, 7537337 and 19 more]; SLC5A2 [PMID 1372904, 1415574, 2430951, 2477373, 2559024, 2838329 and 25 more]; SLC5A3 [PMID 1372904, 1415574, 2430951, 2477373, 2490366, 2559024 and 30 more]; SLC5A4 [PMID 1415574, 2430951, 2477373, 2559024, 2838329, 8798450 and 14 more]; SLC5A5 [PMID 1372904, 2430951, 2477373, 2490366, 2559024, 2838329 and 28 more]; SLC5A7 [PMID 2430951, 2477373, 2559024, 2838329, 8798450, 8833915 and 14 more]; SLC5A9 [PMID 1372904, 1415574, 2430951, 2477373, 2559024, 2838329 and 24 more]; SLC6A1 [PMID 2387399, 2430951, 2477373, 2559024, 2838329, 7874447 and 15 more]; SLC6A11 [PMID 2387399, 2430951, 2477373, 2559024, 2838329, 7874447 and 17 more].
ATP1A1 catalyses a step that precedes the step catalysed by SLC6A12 [PMID 2430951, 2477373, 2559024, 2838329, 7589472, 7945388 and 15 more]; SLC6A13 [PMID 2387399, 2430951, 2477373, 2559024, 2838329, 7874447 and 15 more]; SLC6A18 [PMID 19478081]; SLC6A2 [PMID 2008212, 2430951, 2477373, 2559024, 2838329, 8798450 and 14 more]; SLC6A3 [PMID 2430951, 2477373, 2559024, 2838329, 8798450, 8833915 and 14 more]; SLC6A4 [PMID 2430951, 2477373, 2559024, 2838329, 7681602, 8798450 and 14 more]; SLC6A5 [PMID 2430951, 2477373, 2559024, 2838329, 8183239, 8798450 and 15 more]; SLC6A6 [PMID 1324004, 2206910, 2430951, 2477373, 2559024, 2838329 and 18 more]; SLC6A7 [PMID 2430951, 2477373, 2559024, 2838329, 7651355, 7945388 and 14 more]; SLC6A8 [PMID 2430951, 2477373, 2559024, 2838329, 7945388, 7953292 and 14 more]; SLC6A9 [PMID 2430951, 2477373, 2559024, 2838329, 8183239, 8798450 and 10 more]; SLC8A3 [PMID 1374913, 2430951, 2477373, 2559024, 2838329, 8021246 and 12 more]; SLC9A1 [PMID 2430951, 2477373, 2536298, 2559024, 2581505, 2838329 and 20 more]; SLC9A2 [PMID 2430951, 2477373, 2536298, 2559024, 2581505, 2838329 and 20 more]; SLC9A3 [PMID 2430951, 2477373, 2536298, 2559024, 2581505, 2838329 and 20 more]; SLC9A4 [PMID 2430951, 2477373, 2536298, 2559024, 2581505, 2838329 and 20 more]; SLC9A5 [PMID 2430951, 2477373, 2536298, 2559024, 2838329, 7631746 and 12 more]; SLC9A6; SLC9A7 [PMID 8833915, 9159180, 10456317, 11279194, 15522866]; SLC9A8 [PMID 8833915, 9159180, 10456317, 11279194, 15522866]; SLC9A9; SLC9C1 [PMID 2430951, 2477373, 2559024, 2838329, 8798450, 8918259 and 8 more]; SLC9C2 [PMID 2430951, 2477373, 2536298, 2559024, 2838329, 7631746 and 12 more].
ATP1A1 controls transport of the chemical potassium(1+) [PMID 2430951, 2477373, 2559024, 2838329, 8798450, 8833915 and 10 more]; sodium(1+) [PMID 2430951, 2477373, 2559024, 2838329, 8798450, 8918259 and 7 more].